MNXR170836: apulose-4-phosphate:D-glyceraldehyde-3-phosphate glycolaldehydetransferase

Reaction: D-glyceraldehyde 3-phosphate + apulose 4-phosphate = D-xylulose 5-phosphate + dihydroxyacetone phosphate
Mass and charge balanced.
Compounds:
- D-glyceraldehyde 3-phosphate (MNXM1372045; chebi:59776), C3H5O6P, charge -2, SMILES O=C[C@H](O)COP(=O)([O-])[O-]
- apulose 4-phosphate (MNXM746407; chebi:141351), C5H9O8P, charge -2, SMILES O=C(CO)C(O)(CO)COP(=O)([O-])[O-]
- D-xylulose 5-phosphate (MNXM186; chebi:57737), C5H9O8P, charge -2, SMILES O=C(CO)[C@@H](O)[C@H](O)COP(=O)([O-])[O-]
- dihydroxyacetone phosphate (MNXM77; chebi:57642), C3H5O6P, charge -2, SMILES O=C(CO)COP(=O)([O-])[O-]
EC numbers: 2.2.1.13 (apulose-4-phosphate transketolase)

The same reaction in each source database:
- KEGG R12668 (apulose-4-phosphate:D-glyceraldehyde-3-phosphate glycolaldehydetransferase): Apulose 4-phosphate + D-Glyceraldehyde 3-phosphate <=> D-Xylulose 5-phosphate + Glycerone phosphate
- MetaCyc RXN-20930: apulose 4-phosphate + D-glyceraldehyde 3-phosphate => D-xylulose 5-phosphate + glycerone phosphate
- Rhea 57024: apulose 4-phosphate + D-glyceraldehyde 3-phosphate = D-xylulose 5-phosphate + dihydroxyacetone phosphate
